MNXR149724: R06992

Reaction: Rifamycin W = Rifamycin W-hemiacetal
Not balanced or not checked.
Compounds:
- Rifamycin W (MNXM734367; chebi:32099), C35H45NO11, charge 0, SMILES CC1=C(O)C2=C3C(=O)C=C(NC(=O)/C(C)=C\C=C\[C@H](C)[C@H](O)[C@@H](C)[C@@H](O)[C@@H](C)[C@H](O)[C@H](C)[C@@H](O)[C@@H](CO)/C=C(\C)C2=O)C(=O)C3=C1O
- Rifamycin W-hemiacetal (MNXM737774; chebi:34949), C35H43NO11, charge 0, SMILES CC1=C(O)C2=C3C(=O)C=C(NC(=O)/C(C)=C\C=C\[C@H](C)[C@H](O)[C@@H](C)[C@@H](O)[C@@H](C)[C@@H]4OC(O)[C@@H](/C=C(\C)C2=O)[C@H](O)[C@H]4C)C(=O)C3=C1O

The same reaction in each source database:
- KEGG R06992: Rifamycin W <=> Rifamycin W-hemiacetal
- ModelSEED rxn07178 (R06992): Rifamycin W = 2 H+ + Rifamycin W-hemiacetal
